# LY6G6F (lymphocyte antigen 6 family member G6F)

Organism: Homo sapiens
Source: PhosphoSitePlus regulatory sites

Modified sites with a known effect (1):
- Y281 phosphorylation: FKPEIQVyENIHLAR | function: molecular association, regulation; phosphorylation | protein binding: GRB2 (induced); GRB7 (induced) | PMID 12852788; 16941570

Protein type: Cell surface; Membrane protein, integral
UniProt: Q5SQ64
